PRKCSH (protein kinase C substrate 80K-H)
Signalling relations curated in SPIKE. Organism: Homo sapiens.

Interacts with: H2AX (IP) [PMID 20000738]; TRAF6 (Y2H) [PMID 17145710, 17353931]; ARL4D (IP) [PMID 16169070]; GABARAPL2 (Y2H) [PMID 17145710, 17353931]; GET4 (IP) [PMID 16169070]; IKBKE (Y2H) [PMID 17145710, 17353931]; RGS2 (IP) [PMID 16169070]; ELF3 (Y2H) [PMID 17145710, 17353931]; CANX (IP) [PMID 16189514]